Reaction: NAD+ <-> Nicotinamide + Cyclic ADP-ribose (SABIO-RK)

Homo sapiens: NAD+ nucleosidase (EC 3.2.2.5), CD38 (P28907). Source: A Single Residue at the Active Site of CD38 Determines Its NAD Cyclizing and Hydrolyzing Activities (PMID 11278881).
  - NAD+ => Nicotinamide + Cyclic ADP-ribose
  - NAD+ => Cyclic ADP-ribose + Nicotinamide
  values for mutant E146L, pH 7.8, 21.0 °C: Km(NAD+) 1.2e-05 M
  values for mutant E146F, pH 7.8, 21.0 °C: Km(NAD+) 1.9e-05 M
  values for mutant E146D, pH 7.8, 21.0 °C: Km(NAD+) 8e-06 M
  values for mutant E146G, pH 7.8, 21.0 °C: Km(NAD+) 6e-06 M
  values for mutant E146N, pH 7.8, 21.0 °C: Km(NAD+) 2.2e-05 M
  values for mutant E146A, pH 7.8, 21.0 °C: Km(NAD+) 1.9e-05 M